Receptor: Nfasc
Organism: Rattus norvegicus
Protein name: Neurofascin

Ligands in cell-cell communication lists:
Cntn1 (Contactin-1): listed by ConnectomeDB2025; PMID 27017186, 31501903
Cntnap1 (Contactin-associated protein 1): listed by ConnectomeDB2025; PMID 11839274
Nrcam (Neuronal cell adhesion molecule): listed by ConnectomeDB2025; inferred from the human pair; PMID 11728309